Nectin adhesion pathway
Signed pathway graph from NCI-PID. Organism: Homo sapiens.

GTP activates or gives rise to (+) PAK1; CDC42/GTP; GDP; Rap1/GTP
CDC42/GDP activates or gives rise to (+) GDP; CDC42/GTP
RAC1/GDP activates or gives rise to (+) GDP; PAK1
RAP1/GDP activates or gives rise to (+) GDP; Rap1/GTP
PDGFB-D/PDGFRB activates or gives rise to (+) PI3K
nectin-1/I-afadin is a complex of I-afadin, PVRL1
nectin-1(dimer)/I-afadin/I-afadin is a complex of nectin-1/I-afadin
nectin-1(dimer)/I-afadin/I-afadin activates or gives rise to (+) Necl-5(dimer); nectin-1(dimer)/I-afadin/I-afadin/nectin-3(dimer/I-afadin/I-afadin
nectin-1(dimer)/I-afadin/I-afadin/nectin-1(dimer)/I-afadin/I-afadin is a complex of nectin-1(dimer)/I-afadin/I-afadin
nectin-1(dimer)/I-afadin/I-afadin/nectin-1(dimer)/I-afadin/I-afadin activates or gives rise to (+) E-cadherin/beta catenin/alpha catenin
nectin-2/I-afadin is a complex of I-afadin, PVRL2
nectin-2(dimer)/I-afadin/I-afadin is a complex of nectin-2/I-afadin
nectin-2(dimer)/I-afadin/I-afadin/nectin-2(dimer/I-afadin/I-afadin is a complex of nectin-2(dimer)/I-afadin/I-afadin
nectin-2(dimer)/I-afadin/I-afadin/nectin-2(dimer/I-afadin/I-afadin activates or gives rise to (+) E-cadherin/beta catenin/alpha catenin
nectin-3/I-afadin is a complex of I-afadin, PVRL3
nectin-3(dimer)/I-afadin/I-afadin is a complex of nectin-3/I-afadin
nectin-3(dimer)/I-afadin/I-afadin/nectin-3(dimer)/I-afadin/I-afadin is a complex of nectin-3(dimer)/I-afadin/I-afadin
nectin-3(dimer)/I-afadin/I-afadin/nectin-3(dimer)/I-afadin/I-afadin activates or gives rise to (+) PTPRM; PI3K
JAM-A/CLDN1 is a complex of nectin-3(dimer)/I-afadin/I-afadin/nectin-3(dimer)/I-afadin/I-afadin, CLDN1, F11R
nectin-3(dimer)/I-afadin/I-afadin/nectin-2(dimer)/I-afadin/I-afadin is a complex of nectin-2(dimer)/I-afadin/I-afadin, nectin-3(dimer)/I-afadin/I-afadin
adherens junction assembly activates or gives rise to (+) PTPRM
PTPRM activates or gives rise to (+) PIP5K1C
PIP5K1C activates or gives rise to (+) TLN1
alphav/beta3 Integrin/Talin is a complex of alphaV/beta3 Integrin, TLN1
alphav/beta3 Integrin/Talin activates or gives rise to (+) FAK
clathrin coat assembly promotes (+) endocytosis (process)
CDC42/GTP activates or gives rise to (+) VAV2
CDC42/GTP promotes (+) positive regulation of JNK cascade (process)
CDC42/GTP/IQGAP1/filamentous actin is a complex of filamentous actin, IQGAP1, CDC42/GTP
nectin-3(dimer)/I-afadin/I-afadin/Necl-5(dimer) is a complex of Necl-5(dimer), nectin-3(dimer)/I-afadin/I-afadin
nectin-3(dimer)/I-afadin/I-afadin/Necl-5(dimer) activates or gives rise to (+) SRC; Necl-5(dimer); nectin-1(dimer)/I-afadin/I-afadin/nectin-3(dimer/I-afadin/I-afadin
nectin-1(dimer)/I-afadin/I-afadin/nectin-3(dimer/I-afadin/I-afadin is a complex of nectin-3(dimer)/I-afadin/I-afadin, nectin-1(dimer)/I-afadin/I-afadin
nectin-1(dimer)/I-afadin/I-afadin/nectin-3(dimer/I-afadin/I-afadin activates or gives rise to (+) FAK
FAK activates or gives rise to (+) SRC
SRC activates or gives rise to (+) CRK; FARP2; VAV2
VAV2 activates or gives rise to (+) PAK1
PAK1 promotes (+) positive regulation of lamellipodium assembly (process)
RAC1/GTP/IQGAP1/filamentous actin is a complex of filamentous actin, IQGAP1, PAK1
CRK activates or gives rise to (+) RAPGEF1
RAPGEF1 activates or gives rise to (+) Rap1/GTP
Rap1/GTP activates or gives rise to (+) FARP2
FARP2 activates or gives rise to (+) CDC42/GTP
Rap1/GTP/I-afadin is a complex of I-afadin, Rap1/GTP
Necl-5(dimer) promotes (+) endocytosis (process)

Genes (19): CDC42, CLDN1, CRK, F11R, FARP2, IQGAP1, NECTIN1, NECTIN2, NECTIN3, PAK1, PDGFRB, PIP5K1C, PTK2, PTPRM, RAC1, RAPGEF1, SRC, TLN1, VAV2